Relations of Homo sapiens MEF2B in Comparative Toxicogenomics Database, through Pathway Commons
Gene-to-gene relations here were derived automatically, often by joining two papers through a shared chemical. They need not mean that one gene acts on the other.

MEF2B has its expression controlled by PPARA [PMID 19710929].
MEF2B is affected by (+)-catechin [PMID 24763279]; 2,2',5,5'-tetrachlorobiphenyl [PMID 36804509]; 3,3',5,5'-tetrabromobisphenol A [PMID 33476716]; 5-fluorouracil [PMID 16584549]; Arsenic Trioxide [PMID 19128835]; Indeno[1,2,3-cd]pyrene [PMID 32251684]; atrazine [PMID 22378314]; bisphenol A [PMID 30903817]; ethylparaben [PMID 37690743]; irinotecan [PMID 15956246]; ozone [PMID 35430440]; pirinixic acid [PMID 19710929]; urethane [PMID 28818685]; valproic acid [PMID 29154799].